Pathway figure: Model illustrating 4 potential roles of RGD-binding integrins in the initiation, development, and perpetuation of organ fibrosis
Paper: Emerging strategies to disrupt the central TGF-β axis in kidney fibrosis. MICHAEL RAUCHMAN, et al. Transl Res. ;209:90-104. PMC6850218, F1
Candidate Homo sapiens genes, from OCR of the figure and alias matching: TGFBR3, SMAD4, SMAD2, SMAD3
Candidate Mus musculus genes, from OCR of the figure and alias matching: Tgfbr3, Smad4, Smad2, Smad3

Caption: Model illustrating 4 potential roles of RGD-binding integrins in the initiation, development, and perpetuation of organ fibrosis. Acute or chronic tissue injury locally upregulates the expression of integrins such as αvβ6 on epithelial cells which is a potent activator of the latent TGF-β stored in the surrounding ECM. The activated cytokine binds to its receptor on unactivated fibroblasts and initiates a SMAD-dependent signaling pathway culminating in the induction of dozens of target genes including the subunits of other RGD integrins, collagen, and other fibrotic matrix components, inhibitors of matrix degradation, and a constellation of other factors that promote transdifferentiation to a myofibroblastic phenotype. Evidence suggests myofibroblasts have a predominantly perivascular origin and that αvβ5 may have an important role in their recruitment to sites of developing fibrosis in kidney. Growth factors such as CTGF are capable of interacting with integrins on the cell surface and may provide cooperative signaling with TGF-β in the developing fibrotic response. Myofibroblasts exhibit expression of additional αv-containing integrins capable of activating more latent TGF-β setting up a feed forward loop., The myofibroblast integrins also act as sensors of ECM composition and stiffness which is important for maintaining their phenotype and survival, thus preserving the fibrotic niche and inhibiting resolution. ECM, extracellular matrix; myoFB, myofibroblast; TIMPs, tissue inhibitor of metalloproteases; TGF-βR1/RII, transforming growth factor receptor-I/II.
